Organism: Homo sapiens

Regulation collected from pathway and interaction resources:
1. PRKCG (Protein kinase C gamma type) acts on [this gene product] [HPRD, PhosphoPoint, SPIKE; PMID 16713569]
2. Binding partners, no direction known: BORCS6 [HINT, HuRI; PMID 33961781]; CBY2 [HuRI, IntAct; PMID 27107012, 32296183]; CCDC102B [HuRI, IntAct; PMID 25416956, 32296183]; [this gene product] [HuRI, IntAct; PMID 25416956, 32296183]; CDR2 [HuRI, IntAct; PMID 25416956, 32296183]; CEP55 [HuRI, IntAct; PMID 25416956, 32296183]; COG6 [HINT, HuRI, IntAct; PMID 33961781, 27107012, 32296183]; EFHC2 [HuRI, IntAct; PMID 25416956, 32296183]; EXOC1 [HINT, HuRI; PMID 33961781]; FSD2 [HuRI, IntAct; PMID 25416956, 32296183]; HAUS1 [HuRI, IntAct; PMID 25416956, 32296183]; HSBP1 [HINT, HuRI, IntAct; PMID 33961781, 25416956, 32296183]; IQCC [HINT, HuRI; PMID 33961781]; KRT15 [HuRI, IntAct; PMID 25416956, 32296183]; KRT31 [HuRI, IntAct; PMID 25416956, 32296183]; KRT40 [HINT, HuRI, IntAct; PMID 33961781, 25416956, 32296183]; MAD1L1 [HuRI, IntAct; PMID 25416956, 32296183]; MED4 [HuRI, IntAct; PMID 25416956, 32296183]; MID2 [HuRI, IntAct; PMID 25416956, 32296183]; NDC80 [HuRI, IntAct; PMID 25416956, 32296183]; NME7 [HuRI, IntAct; PMID 25416956, 32296183]; NUP62 [HINT, HuRI, IntAct; PMID 33961781, 25416956, 29892012, 32296183]; POLR2C [HPRD, Lit-BM-17; PMID 16141233]; RBM17 [HuRI, IntAct; PMID 25416956, 32296183]; SAT1 [HuRI, IntAct; PMID 25416956, 32296183]; SPAG5 [HuRI, IntAct; PMID 25416956, 32296183]; STAR [HPRD, Lit-BM-17, SPIKE; PMID 12909641, 16713569]; TEKT1 [HuRI, IntAct; PMID 25416956, 32296183]; TFIP11 [HuRI, IntAct; PMID 25416956, 27107012, 32296183]; TPM3 [HINT, HuRI, IntAct; PMID 25910212, 25416956, 32296183]
3. Binding partners, no direction known: TRAF1 [HuRI, IntAct; PMID 25416956, 32296183]; TRAF2 [HuRI, IntAct; PMID 25416956, 32296183]; TRAF4 [HPRD, SPIKE; PMID 12023963, 16713569]; TSGA10 [HuRI, IntAct; PMID 25416956, 32296183]; TXLNA [HuRI, IntAct; PMID 25416956, 32296183]; TXLNB [HuRI, IntAct; PMID 25416956, 32296183]; USHBP1 [HuRI, IntAct; PMID 25416956, 32296183]; WASHC3 [HINT, HuRI, IntAct; PMID 33961781, 25416956, 29892012, 32296183]

Intercellular roles and location: intracellular

Target: CCHCR1
Identifier: Q8TD31
Protein name: Coiled-coil alpha-helical rod protein 1